The Ubiquitous Insect Chemoreceptor (UICR or 7TMIC) Family (TC 1.A.151)

Transporter Classification Database family. Class 1: Channels/Pores; subclass 1.A: α-Type Channels.

The Ubiquitous Insect Chemoreceptor (UICR or 7TMIC) Family Himmel et al. 2023 presented a pipeline for the identification and characterization of distant homologs, and applied it to 7-transmembrane-domain ion channels (7TMICs), a protein group founded by insect odorant and gustatory receptors. Previous sequence and limited structure-based searches identified putatively related proteins, mainly in other animals and plants. However, very few 7TMICs have been identified in non-animal, non-plant taxa. Moreover, these proteins' remarkable sequence dissimilarity made it uncertain whether disparate 7TMIC types (Gr/Or, Grl, GRL, DUF3537, PHTF, and GrlHz) are homologous or convergent, leaving their evolutionary history unresolved. The pipeline identified thousands of new 7TMICs in archaea, bacteria, and unicellular eukaryotes. Using graph-based analyses and protein language models to extract family-wide signatures, we demonstrate that 7TMICs have structure and sequence similarity, supporting homology. Through sequence- and structure-based phylogenetics, eukaryotic 7TMICs were classified into two families (Class-A and Class-B), which are the result of a gene duplication predating the split(s) leading to Amorphea (animals, fungi, and allies) and Diaphoretickes (plants and allies). 7TMICs are a cryptic superfamily, with origins close to the evolution of cellular life.